Organism: Homo sapiens

Regulation collected from pathway and interaction resources:
CHUK (Inhibitor of nuclear factor kappa-B kinase subunit alpha) activates (majority of sources) or inhibits [this gene product] [CancerCellMap, HINT, HPRD, KEGG, Macrophage, NCI-PID, NetPath, PhosphoPoint, PhosphoSite, REACH, RLIMS-P, SIGNOR, SPIKE, Sparser, Wang, iPTMnet, phosphoELM; PMID 14743216, 16651533, 18617892, 15310758, 11239468, 11520989, 12387745, 15145317, 15214841, 15218526, 15371334, 16285893, 16793322, 16970925, 17072322, 17561400, 15140882, 22388891, 11687592, 15084608, 26462035, 26999213, 28829404, 29907126, 33020446, 17145710]
BCL3 (B-cell lymphoma 3 protein) activates [this gene product] [BioGRID, HINT, HPRD, InnateDB, Macrophage, SIGNOR, SPIKE; PMID 28689659, 8453667, 30833792, 11707390, 17962807, 12808109, 16108830, 10362352, 10453354, 14668329, 15371334, 15465827, 16513645, 17072322, 17349209, 9405619, 16713561, 17183360]
MAP3K14 (Mitogen-activated protein kinase kinase kinase 14) activates (majority of sources) or inhibits [this gene product] [BioGRID, CancerCellMap, HINT, HPRD, InnateDB, NCI-PID, NetPath, PhosphoNetworks, PhosphoPoint, PhosphoSite, REACH, SIGNOR, SPIKE, Wang, dbPTM, iPTMnet, phosphoELM; PMID 11239468, 14743216, 30833792, 32707033, 15994789, 11687592, 15140882, 27121163, 17145710]
BTRC (F-box/WD repeat-containing protein 1A) inhibits [this gene product] [BioGRID, HINT, HPRD, InnateDB, SPIKE, Wang; PMID 11994270, 18617892, 14676825, 14743216, 16303288, 17145710]
GSK3B (Glycogen synthase kinase-3 beta) inhibits [this gene product] [HPRD, PhosphoSite, REACH, RLIMS-P, SIGNOR, Sparser, iPTMnet, phosphoELM; PMID 20513428, 22864569, 22435546, 26999213]
FBXW11 (F-box/WD repeat-containing protein 11) activates [this gene product] [HINT, SPIKE, Wang; PMID 14743216, 28004927, 17145710]
FBXW7 (F-box/WD repeat-containing protein 7) inhibits [this gene product] [NetPath, SIGNOR, SPIKE; PMID 14743216, 22388891, 17145710]
MAP3K8 (Mitogen-activated protein kinase kinase kinase 8) acts on [this gene product] [CancerCellMap, HINT, HPRD, NetPath, PhosphoPoint, SPIKE; PMID 14743216, 25852190, 17145710]
PRKDC (DNA-dependent protein kinase catalytic subunit) acts on [this gene product] [NetworKIN, PhosphoPoint, SPIKE; PMID 17570479, 14743216, 17145710]
IKBKB (Inhibitor of nuclear factor kappa-B kinase subunit beta) acts on [this gene product] [HPRD, NetPath, PhosphoPoint, SPIKE, Wang; PMID 14743216, 17145710]
MYLK2 (Myosin light chain kinase 2, skeletal/cardiac muscle) acts on [this gene product] [PhosphoPoint, SPIKE; PMID 14743216, 17145710]
SKP1 (S-phase kinase-associated protein 1) activates [this gene product] [SPIKE, Wang; PMID 14743216, 17145710]
BTRC+CUL1+SKP1 complex activates [this gene product] [SIGNOR; PMID 14676825]
CUL1+RBX1+SKP1 complex inhibits [this gene product] [SIGNOR; PMID 22388891]
IKBKE (Inhibitor of nuclear factor kappa-B kinase subunit epsilon) acts on [this gene product] [InnateDB, Macrophage; PMID 17003035]
MYC (Myc proto-oncogene protein) inhibits [this gene product] [SPIKE; PMID 17093053]
NKRF (NF-kappa-B-repressing factor) inhibits [this gene product] [HPRD, SPIKE; PMID 10562553]
RBX1 (E3 ubiquitin-protein ligase RBX1) activates [this gene product] [SIGNOR; PMID 14676825]
TLX1 (T-cell leukemia homeobox protein 1) acts on [this gene product] [SPIKE; PMID 15384172]
TP53 (Cellular tumor antigen p53) activates [this gene product] [SIGNOR; PMID 16990795]
TSC22D3 (TSC22 domain family protein 3) inhibits [this gene product] [HPRD, SIGNOR; PMID 11468175]
Signalling regulators without a cited paper, each activates [this gene product]: CUL1, FBXL5, FBXO15, FBXO31, FBXO6 [Wang]
RELA (Transcription factor p65) induces transcription of [this gene product] [ARACNe-GTEx, ExTRI, FANTOM4, HOCOMOCO, KEGG, ReMap, RegNetwork, TRED, DoRothEA confidence A; PMID 15755876, 7541912, 9056676, 9528780]
NOTCH1 (Neurogenic locus notch homolog protein 1) induces transcription of [this gene product] [SIGNOR, TFactS; PMID 11115605, 9528780]
RBPJ (Recombining binding protein suppressor of hairless) induces transcription of [this gene product] [ExTRI, SIGNOR, TFactS, DoRothEA confidence D; PMID 11115605, 9528780]
AIP (AH receptor-interacting protein) represses transcription of [this gene product] [TRRUST; PMID 21984905]
JUN (Transcription factor Jun) induces transcription of [this gene product] [RegNetwork, TRED, TRRUST, DoRothEA confidence A; PMID 7541912]
NFKB1 (Nuclear factor NF-kappa-B p105 subunit) induces transcription of [this gene product] [ARACNe-GTEx, ENCODE-proximal, ExTRI, JASPAR, KEGG, DoRothEA confidence B; PMID 9056676]
SP1 (Transcription factor Sp1) induces transcription of [this gene product] [RegNetwork, TRED, TRRUST, DoRothEA confidence A; PMID 7541912]
Transcription factors without a cited paper, each regulates transcription of [this gene product]: E2F4 [PAZAR, RegNetwork, TRED, DoRothEA confidence A]
Phosphorylation at Ser99 by CHUK [NCI-PID, PhosphoSite, REACH, Sparser; PMID 11239468, 11687592, 15140882, 26999213]
Phosphorylation at Ser108 by CHUK [NCI-PID, PhosphoSite, REACH; PMID 11239468, 11687592, 15140882, 26999213]
Phosphorylation at Ser115 by CHUK [NCI-PID, PhosphoSite, REACH; PMID 11239468, 11687592, 15140882, 26999213]
Phosphorylation at Ser123 by CHUK [NCI-PID, PhosphoSite, REACH; PMID 11239468, 11687592, 15140882, 26999213]
Phosphorylation at Ser222 by GSK3B [HPRD, PhosphoSite, REACH, RLIMS-P, Sparser, phosphoELM; PMID 20513428]
Phosphorylation at Ser707 by GSK3B [PhosphoSite, REACH, SIGNOR; PMID 26999213]
Phosphorylation at Ser711 by GSK3B [PhosphoSite, REACH, SIGNOR; PMID 26999213]
Phosphorylation at Ser865 by MAP3K14 [KEA; PMID 11239468]
Phosphorylation at Ser866 by CHUK [NCI-PID, PhosphoSite, REACH, SIGNOR, Sparser; PMID 11239468, 11687592, 15084608, 15140882, 22388891, 26462035, 28829404, 29907126]; MAP3K14 [HPRD, KEA, NCI-PID, PhosphoNetworks, PhosphoSite, REACH, SIGNOR, dbPTM, phosphoELM; PMID 11239468, 11687592, 15140882, 27121163]
Phosphorylation at Ser869 by MAP3K14 [KEA; PMID 11239468]
Phosphorylation at Ser870 by CHUK [KEA, NCI-PID, PhosphoSite, REACH, RLIMS-P, SIGNOR, Sparser; PMID 15310758, 11239468, 11687592, 15084608, 15140882, 22388891, 26462035, 28829404]; MAP3K14 [HPRD, KEA, NCI-PID, PhosphoNetworks, PhosphoSite, SIGNOR, dbPTM, phosphoELM; PMID 11239468, 11687592, 15140882]
Phosphorylation at Ser872 by CHUK [KEA, NCI-PID, PhosphoSite, REACH, Sparser, phosphoELM; PMID 15310758, 11239468, 11687592, 15140882, 26999213, 33020446]
Binding partners, no direction known: DDX3X [CancerCellMap, HPRD, NetPath, SPIKE, Wang; PMID 14743216, 17145710]; GLG1 [HPRD, NetPath, SPIKE, Wang; PMID 14743216, 17145710]; GTF2I [CancerCellMap, HPRD, NetPath, SPIKE, Wang; PMID 14743216, 17145710]; HEY1 [KEGG]; IKBKG [HPRD, NetPath, SPIKE, Wang; PMID 14743216, 17145710]; MEN1 [DIP, HPRD; PMID 11526476]; NFKB1 [CancerCellMap, HINT, HPRD, InnateDB, IntAct, Lit-BM-17, Macrophage, NetPath, SPIKE, Wang; PMID 14743216, 15660126, 35271311, 12709443, 15169888, 17292587, 17548614, 17855547, 25225662, 9315679, 21988832, 17962807, 25609649, 16970925, 17254973, 9681829, 17145710]; [this gene product] [HINT, HPRD, InnateDB, NetPath; PMID 14743216, 36779700, 9384586, 17962807, 18321863, 20126461, 8152812]; NFKBIA [CancerCellMap, HINT, HPRD, IntAct, Macrophage, NetPath, SPIKE; PMID 14743216, 33961781, 35271311, 15145317, 15371334, 17145710]; NFKBIB [CancerCellMap, HINT, HPRD, IntAct, Macrophage, NetPath, SPIKE, Wang; PMID 14743216, 33961781, 11571291, 15145317, 17145710]; NFKBIE [CancerCellMap, HINT, HPRD, InnateDB, Lit-BM-17, NetPath, SPIKE, Wang; PMID 9315679, 14743216, 9135156, 17145710]; PSMD11 [HPRD, InnateDB, SPIKE; PMID 12185077, 14743216, 17145710]; RABGAP1L [KEGG]; RABGAP1L [KEGG]; REL [CancerCellMap, HINT, HPRD, InnateDB, IntAct, Macrophage, NetPath, SPIKE, Wang; PMID 14743216, 8152812, 33961781, 35271311, 17962807, 16108830, 17548614, 15371334, 16970925, 17303919, 15140884, 17145710]; RELA [BioGRID, CancerCellMap, HINT, HPRD, InnateDB, Macrophage, NetPath, SPIKE, Wang; PMID 16009713, 16940413, 14743216, 8152812, 35271311, 8413211, 17962807, 12927781, 16108830, 17003035, 17292587, 17548614, 17855547, 25225662, 15145317, 15371334, 16970925, 17254973, 17303919, 9681829, 17145710]; RPL30 [HPRD, NetPath, SPIKE, Wang; PMID 14743216]; RPL6 [CancerCellMap, HPRD, NetPath, SPIKE, Wang; PMID 14743216, 17145710]; RPS13 [HPRD, NetPath, SPIKE, Wang; PMID 14743216, 17145710]; SEC16A [NetPath, SPIKE; PMID 14743216, 17145710]; STAT3 [BioGRID, InnateDB; PMID 25771405, 16651533]; TNIP2 [CancerCellMap, HPRD, NetPath, SPIKE, Wang; PMID 14743216, 17145710]; UBC [HINT, SPIKE; PMID 14743216, 18617892]; USP2 [CancerCellMap, HPRD, NetPath, SPIKE, Wang; PMID 14743216]

Intercellular roles and location: intracellular
SIGNOR pathways: NF-KB Non Canonical
NetPath pathways: Receptor activator of nuclear factor kappa-B ligand (RANKL); TNF-related weak inducer of apoptosis (TWEAK); Thymic stromal lymphopoietin (TSLP); Tumor necrosis factor (TNF) alpha

Target: NFKB2
Identifier: Q00653
Protein name: Nuclear factor NF-kappa-B p100 subunit